MNXR146065: ATP:1-phosphatidyl-1D-myo-inositol 3-phosphotransferase

Reaction: 1-Phosphatidyl-1D-myo-inositol 3-phosphate + 2 H(+) + ADP = ATP + 1-Phosphatidyl-D-myo-inositol
Mass and charge balanced.
Compounds:
- 1-Phosphatidyl-1D-myo-inositol 3-phosphate (MNXM1105904; keggC:C04549), C11H15O16P2*2, charge -3, SMILES [*]C(=O)OC[C@H](COP(=O)([O-])O[C@@H]1[C@H](O)[C@H](OP(=O)([O-])[O-])[C@@H](O)[C@H](O)[C@H]1O)OC([*])=O
- H(+) (MNXM1; mnx:PROTON), H, charge 1, SMILES [H+]
- ADP (MNXM40333; chebi:456216), C10H12N5O10P2, charge -3, SMILES NC1=NC=NC2=C1N=CN2[C@@H]1O[C@H](COP(=O)([O-])OP(=O)([O-])[O-])[C@@H](O)[C@H]1O
- ATP (MNXM3; chebi:30616), C10H12N5O13P3, charge -4, SMILES NC1=NC=NC2=C1N=CN2[C@@H]1O[C@H](COP(=O)([O-])OP(=O)([O-])OP(=O)([O-])[O-])[C@@H](O)[C@H]1O
- 1-Phosphatidyl-D-myo-inositol (MNXM730330; keggC:C01194), C11H17O13P*2, charge 0, SMILES [*]C(=O)OCC(COP(=O)(O)O[C@@H]1[C@H](O)[C@H](O)[C@@H](O)[C@H](O)[C@H]1O)OC([*])=O
EC numbers: 2.7.1.137 (phosphatidylinositol 3-kinase); 2.7.1.154 (phosphatidylinositol-4-phosphate 3-kinase)

The same reaction in each source database:
- KEGG R03362 (ATP:1-phosphatidyl-1D-myo-inositol 3-phosphotransferase): ATP + 1-Phosphatidyl-D-myo-inositol <=> ADP + 1-Phosphatidyl-1D-myo-inositol 3-phosphate
